EC 4.2.1.156: L-talarate dehydratase (BRENDA)
Reaction: L-altarate = 5-dehydro-4-deoxy-D-glucarate + H2O
Class: Lyases > Carbon-oxygen lyases > Hydro-lyases
Synonyms: L-talarate hydro-lyase, STM3697

Protein in Salmonella enterica subsp. enterica serovar Typhimurium: STM3697 (Q8ZL58) (bifunctional L-talarate/galactarate dehydratase, activites of ECs 4.2.1.42 and 4.2.1.156) [Yew 2007]; STM3697 (Q8ZL58) [Easton 2018]
Natural substrates and products in Salmonella enterica subsp. enterica serovar Typhimurium: L-talarate -> 5-dehydro-4-deoxy-D-glucarate + H2O [Easton 2018]; the enzyme catalyzes the dehydration of either meso-galactarate or L-talarate via a common intermediate to form 5-keto-4-deoxy-D-glucarate (5-KDG) [Easton 2018]
Substrates and products in Salmonella enterica subsp. enterica serovar Typhimurium: L-talarate -> 5-dehydro-4-deoxy-D-glucarate + H2O (product: the dehydration of L-talarate is accompanied by competing epimerization to galactarate) [Yew 2007]
Metals and ions in Salmonella enterica subsp. enterica serovar Typhimurium: Mg2+ (required. Ligands are residues Asp226, Glu252, and Glu278) [Yew 2007]
Inhibitors (-) in Salmonella enterica subsp. enterica serovar Typhimurium: tartronate is a much weaker inhibitor of enzyme StTGD than of mandelate racemase [Easton 2018]; Tartronate (competitive inhibition) [Easton 2018]
KM in Salmonella enterica subsp. enterica serovar Typhimurium: 0.23 mM for L-talarate (pH 8.0, 25°C) [Yew 2007]; Michaelis-Menten kinetics [Easton 2018]
kcat in Salmonella enterica subsp. enterica serovar Typhimurium: 2.1 s-1 for L-talarate (pH 8.0, 25°C) [Yew 2007]
kcat/KM in Salmonella enterica subsp. enterica serovar Typhimurium: 9.1 mM-1 s-1 for L-talarate (pH 8.0, 25°C) [Yew 2007]
Function in Salmonella enterica subsp. enterica serovar Typhimurium: physiological function (Salmonella typhimurium LT2 can utilize L-talarate as carbon source. Insertional disruption of the gene talarate dehydratase abolishes this phenotype. The disruption also diminishes, but does not eliminate, the ability of the organism to utilize galactarate as carbon source) [Yew 2007]; evolution (L-talarate/galactarate dehydratase (TGD) is a member of the mandelate racemase (MR) subgroup of the enolase superfamily of enzymes. Members of the MR subgroup share with other members of the enolase superfamily a common bidomain structure (i.e., (beta/alpha)-7beta-barrel domain and an alpha+beta capping domain) and a common partial reaction (i.e., the metal-assisted, Broensted base-catalyzed abstraction of the alpha-proton from a carboxylate substrate to form an enol(ate) intermediate)) [Easton 2018]
Variants in Salmonella enterica subsp. enterica serovar Typhimurium: H328A (inactive. Mutation totally eliminates both the dehydration and epimerization activities using both L-talarate and galactarate) [Yew 2007]; H328N (inactive. Mutation totally eliminates both the dehydration and epimerization activities using both L-talarate and galactarate) [Yew 2007]; K197A (inactive. Mutation totally eliminates both the dehydration and epimerization activities using both L-talarate and galactarate) [Yew 2007]
pH optimum in Salmonella enterica subsp. enterica serovar Typhimurium: 8 (assay at) [Easton 2018]
Temperature optimum in Salmonella enterica subsp. enterica serovar Typhimurium: 25 °C (assay at) [Easton 2018]
Crystal structure in Salmonella enterica subsp. enterica serovar Typhimurium: structures of the wild type enzyme complexed with L-lyxarohydroxamate, and of the K197A mutant complexed with L-glucarate. Residue Lys 197 functions as the galactarate-specific base and His 328 functions as the L-talarate-specific base [Yew 2007]
Cloning in Salmonella enterica subsp. enterica serovar Typhimurium: expression in Escherichia coli [Yew 2007]; gene STM3697, recombinant expression of N-terminally His6-tagged enzyme in Escherichia coli strain BL21(DE3), subcloning in Escherichia coli strain DH5alpha [Easton 2018]
Purification in Salmonella enterica subsp. enterica serovar Typhimurium: recombinant N-terminally His6-tagged enzyme from Escherichia coli strain BL21 DE3 by ultracentrifugation, nickel affinity chromatography, and dialysis [Easton 2018]
Names used in Salmonella enterica subsp. enterica serovar Typhimurium: STM3697 [Yew 2007, Easton 2018]; L-talarate/galactarate dehydratase [Easton 2018]; cf. EC 4.2.1.42 [Easton 2018]; StTGD [Easton 2018]; TGD [Easton 2018]

Protein in Salmonella enterica subsp. enterica serovar Typhimurium LT2 / SGSC1412 / ATCC 700720: STM3697 (Q8ZL58) [Easton 2018]
Natural substrates and products in Salmonella enterica subsp. enterica serovar Typhimurium LT2 / SGSC1412 / ATCC 700720: L-talarate -> 5-dehydro-4-deoxy-D-glucarate + H2O [Easton 2018]; the enzyme catalyzes the dehydration of either meso-galactarate or L-talarate via a common intermediate to form 5-keto-4-deoxy-D-glucarate (5-KDG) [Easton 2018]

Protein in Salmonella enterica subsp. enterica serovar Typhimurium ATCC 700720: STM3697 (Q8ZL58) (bifunctional L-talarate/galactarate dehydratase, activites of ECs 4.2.1.42 and 4.2.1.156) [Yew 2007]
Substrates and products in Salmonella enterica subsp. enterica serovar Typhimurium ATCC 700720: L-talarate -> 5-dehydro-4-deoxy-D-glucarate + H2O (product: the dehydration of L-talarate is accompanied by competing epimerization to galactarate) [Yew 2007]

References:
[Yew 2007] Yew, W.S.; Fedorov, A.A.; Fedorov, E.V.; Almo, S.C.; Gerlt, J.A. Evolution of enzymatic activities in the enolase superfamily: L-talarate/galactarate dehydratase from Salmonella typhimurium LT2 (2007), Biochemistry, 46, 9564-9577.
[Easton 2018] Easton, N.M.; Aboushawareb, S.A.E.; Bearne, S.L. A continuous assay for L-talarate/galactarate dehydratase using circular dichroism (2018), Anal. Biochem., 544, 80-86 .